Reaction: Cobalt-factor III = Co-precorrin-3
Not balanced or not checked.
Compounds:
- Cobalt-factor III (MNXM1104930; keggC:C17401), C43H46CoN4O16, charge 0, SMILES C/C1=C2/N=C(/C=C3\N4[Co]N5C(=C(CCC(=O)O)C(CC(=O)O)=C15)/C=C1\N=C(/C=C\4[C@@H](CCC(=O)O)[C@]3(C)CC(=O)O)C(CC(=O)O)=C1CCC(=O)O)[C@@H](CCC(=O)O)[C@]2(C)CC(=O)O
- Co-precorrin-3 (MNXM741455; chebi:60060), C43H40CoN4O16, charge -8, SMILES CC1=C2[N+]3=C(C=C4N5C(=CC6=[N+]7C(=C(CCC(=O)[O-])C6CC(=O)[O-])CC6=C(CCC(=O)[O-])C(CC(=O)[O-])=C1N6[Co-2]573)[C@@H](CCC(=O)[O-])[C@]4(C)CC(=O)[O-])C(CCC(=O)[O-])C2(C)CC(=O)[O-]

The same reaction in each source database:
- ModelSEED: 3 H+ + Cobalt-factor III = Cobalt-precorrin 3

Names: cobalt-precorrin 3 dehydrogenase; R08716

Source identifiers: ModelSEED rxn13973
MetaNetX MNXR150403
